MNXR120168: reaction in the MetaNetX namespace

Reaction: S-adenosyl-L-homocysteine (MNXM1102167) + griseophenone C (MNXM55681) = S-adenosyl-L-methionine (MNXM1363767) + griseophenone D (MNXM148272)
Mass and charge balanced.
Compounds:
- S-adenosyl-L-homocysteine (MNXM1102167; chebi:57856), C14H20N6O5S, charge 0, SMILES NC1=NC=NC2=C1N=CN2[C@@H]1O[C@H](CSCC[C@H]([NH3+])C(=O)[O-])[C@@H](O)[C@H]1O
- griseophenone C (MNXM55681; chebi:193065), C16H15O6, charge -1, SMILES COC1=CC(O)=C(C(=O)C2=C(C)C=C(O)C=C2OC)C([O-])=C1
- S-adenosyl-L-methionine (MNXM1363767; chebi:59789), C15H23N6O5S, charge 1, SMILES C[S+](CC[C@H]([NH3+])C(=O)[O-])C[C@H]1O[C@@H](N2C=NC3=C2N=CN=C3N)[C@H](O)[C@@H]1O
- griseophenone D (MNXM148272; chebi:193064), C15H12O6, charge -2, SMILES COC1=CC(O)=C(C(=O)C2=C(C)C=C(O)C=C2[O-])C([O-])=C1
EC numbers: 2.1.1

The same reaction in each source database:
- MetaCyc RXN-16535: S-adenosyl-L-methionine + griseophenone D => griseophenone C + S-adenosyl-L-homocysteine + H+
- Rhea 73927: griseophenone D + S-adenosyl-L-methionine = griseophenone C + S-adenosyl-L-homocysteine
- ModelSEED rxn44252: S-Adenosyl-L-methionine + griseophenone D = S-Adenosyl-homocysteine + H+ + Griseophenone C
